Reaction: L-Malate + thio-NAD+ <-> H+ + Oxaloacetate + thio-NADH (SABIO-RK)
MetaNetX Reaction: MNXR129407

Comamonas testosteroni: malate dehydrogenase (EC 1.1.1.37).
  - thio-NAD+ + L-Malate => Oxaloacetate + H+ + thio-NADH; rate law Michaelis-Menten; pH 8.8; concentration(thio-NAD+) 0 to 0.002 M, Km(thio-NAD+) 0.00023 ± 2e-05 M, concentration(L-Malate) 0.01 M